Protein: CACNA1C (calcium voltage-gated channel subunit alpha1 C)
Species: Oryctolagus cuniculus
Database: PhosphoSitePlus regulatory sites
Protein type: Channel, calcium; Membrane protein, integral; Membrane protein, multi-pass
UniProt: P15381-4

Modified sites with a known effect (2):
- S1512 phosphorylation: DYLTRDWsILGPHHL | domain Ion_trans | function: activity, induced | PMID 16820363
- S1570 phosphorylation: VACKRLVsMNMPLNS | domain GPHH | function: activity, induced | PMID 16820363
